Reactive Oxygen Species
Caenorhabditis elegans, Comparative Toxicogenomics Database, MeSH D017382

Interactions in context:
- DJR-1.1 mutant form promotes the reaction [manganese chloride results in increased abundance of Reactive Oxygen Species] (PMID 24452053)
- [GLB-13 gene mutant form results in increased susceptibility to Paraquat] which results in increased abundance of Reactive Oxygen Species (PMID 23508993)
- PDR-1 mutant form promotes the reaction [manganese chloride results in increased abundance of Reactive Oxygen Species] (PMID 24452053)
- PINK-1 mutant form promotes the reaction [manganese chloride results in increased abundance of Reactive Oxygen Species] (PMID 24452053)

Effects on cell and tissue processes:
- [6-hydroxy-5-((p- sulfophenyl)azo)-2-naphthalenesulfonic acid disodium salt affects detection of oxidative stress] which results in increased abundance of Reactive Oxygen Species (PMID 37254351)
- [Allura Red AC Dye affects detection of oxidative stress] which results in increased abundance of Reactive Oxygen Species (PMID 37254351)
- [azo rubin S affects detection of oxidative stress] which results in increased abundance of Reactive Oxygen Species (PMID 37254351)
- [quinoline yellow affects detection of oxidative stress] which results in increased abundance of Reactive Oxygen Species (PMID 37254351)
- [Tartrazine affects detection of oxidative stress] which results in increased abundance of Reactive Oxygen Species (PMID 37254351)
- [cobaltous chloride results in increased positive regulation of reactive oxygen species biosynthetic process] which results in increased abundance of Reactive Oxygen Species (PMID 32617571)
- DRP-1 gene mutant form inhibits the reaction [[cobaltous chloride results in increased positive regulation of reactive oxygen species biosynthetic process] which results in increased abundance of Reactive Oxygen Species] (PMID 32617571)
- [convallatoxin results in increased positive regulation of removal of superoxide radicals] which results in decreased abundance of Reactive Oxygen Species, in Tissues (PMID 28503972)
- [graphene oxide results in increased reactive oxygen species biosynthetic process] which results in increased abundance of Reactive Oxygen Species, in Body Regions, Intracellular Space (PMID 31862286)
- [lead nitrate results in increased reactive oxygen species biosynthetic process] which results in increased abundance of Reactive Oxygen Species, in Body Regions, Intracellular Space (PMID 31862286)
- [Valproic Acid results in increased reactive oxygen species biosynthetic process] which results in increased abundance of Reactive Oxygen Species, in Body Regions, Intracellular Space (PMID 31862286)
- 6-hydroxy-2,5,7,8-tetramethylchroman-2-carboxylic acid inhibits the reaction [[calycosin-7-O-beta-D-glucoside affects reactive oxygen species metabolic process] which results in increased abundance of Reactive Oxygen Species] (PMID 29350786)
- [Arsenates affects reactive oxygen species metabolic process] which results in increased abundance of Reactive Oxygen Species, in Body Regions (PMID 35782638)
- aureusidin inhibits the reaction [[Oxidopamine affects reactive oxygen species metabolic process] which results in increased abundance of Reactive Oxygen Species] (PMID 38056806)
- [bisphenol A affects reactive oxygen species metabolic process] which affects the abundance of Reactive Oxygen Species (PMID 36758510)
- [bisphenol A affects reactive oxygen species metabolic process] which results in increased abundance of Reactive Oxygen Species, in Intestines (PMID 37332356)
- bushen huoxue inhibits the reaction [[bisphenol A affects reactive oxygen species metabolic process] which results in increased abundance of Reactive Oxygen Species], in Intestines (PMID 37332356)
- Butylated Hydroxyanisole inhibits the reaction [[[sodium arsenite results in increased abundance of arsenite] which affects reactive oxygen species metabolic process] which results in increased abundance of Reactive Oxygen Species], in Mitochondria (PMID 23534459)
- [Cacodylic Acid affects reactive oxygen species metabolic process] which results in increased abundance of Reactive Oxygen Species, in Body Regions (PMID 35782638)
- [Cadmium affects reactive oxygen species metabolic process] which results in increased abundance of Reactive Oxygen Species, in Body Regions (PMID 36918407)
- [Cadmium Chloride results in increased reactive oxygen species metabolic process] which results in increased abundance of Reactive Oxygen Species, in Intracellular Space (PMID 38790689)
- [Cadmium Chloride results in increased reactive oxygen species metabolic process] which results in increased abundance of Reactive Oxygen Species, in Mitochondria (PMID 38790689)
- [calycosin-7-O-beta-D-glucoside affects reactive oxygen species metabolic process] which results in increased abundance of Reactive Oxygen Species (PMID 29350786)
- Carnitine promotes the reaction [Paraquat deficiency inhibits the reaction [[Paraquat affects reactive oxygen species metabolic process] which results in increased abundance of Reactive Oxygen Species]], in Intestines (PMID 33290254)
- [Copper affects reactive oxygen species metabolic process] which results in increased abundance of Reactive Oxygen Species, in Body Regions (PMID 36918407)
- epigallocatechin gallate affects the reaction [[bisphenol A affects reactive oxygen species metabolic process] which affects the abundance of Reactive Oxygen Species] (PMID 36758510)
- [gelsenicine affects reactive oxygen species metabolic process] which results in increased abundance of Reactive Oxygen Species, in Intestines (PMID 38705443)
- [Hexachlorocyclohexane affects reactive oxygen species metabolic process] which results in increased abundance of Reactive Oxygen Species, in Body Regions (PMID 33218777)
- HSP-16.2 protein affects the reaction [bushen huoxue inhibits the reaction [[bisphenol A affects reactive oxygen species metabolic process] which results in increased abundance of Reactive Oxygen Species]], in Intestines (PMID 37332356)
- [lanthanide nitrate affects reactive oxygen species metabolic process] which results in increased abundance of Reactive Oxygen Species, in Body Regions (PMID 34718030)
- [Oxidopamine affects reactive oxygen species metabolic process] which results in increased abundance of Reactive Oxygen Species (PMID 38056806)
- [Paraquat affects reactive oxygen species metabolic process] which results in increased abundance of Reactive Oxygen Species, in Intestines (PMID 33290254)
- Paraquat deficiency inhibits the reaction [[Paraquat affects reactive oxygen species metabolic process] which results in increased abundance of Reactive Oxygen Species], in Intestines (PMID 33290254)
- [[sodium arsenite results in increased abundance of arsenite] which affects reactive oxygen species metabolic process] which results in increased abundance of Reactive Oxygen Species, in Mitochondria (PMID 23534459)
- sulforaphane inhibits the reaction [[Cadmium Chloride results in increased reactive oxygen species metabolic process] which results in increased abundance of Reactive Oxygen Species], in Mitochondria (PMID 38790689)
